Organism: Mus musculus

Receptors in cell-cell communication lists:
1. Ryk (Inactive tyrosine-protein kinase RYK): listed by NicheNet v1; predicted

Ligand: Cdhr1
Protein name: Cadherin-related family member 1